A drug group

Class
Anti-allergic agent
DG01557 Histamine receptor antagonist
DG01482 Histamine receptor H1 antagonist

The drug group described above: Isothipendyl
KEGG drug group DG00389

Members
Isothipendyl (INN)  Isothipendyl hydrochloride (JAN)
